EC 3.2.1.158: alpha-agarase (BRENDA)
Reaction: Endohydrolysis of (1->3)-alpha-L-galactosidic linkages in agarose, yielding agarotetraose as the major product
Class: Hydrolases > Glycosylases > Glycosidases, i.e. enzymes that hydrolyse O- and S-glycosyl compounds
Synonyms: AgaA, AgaA33, agaraseA33, alpha-agarase

Protein:
- Alteromonas agarilytica, Alteromonas agarilytica GJ1B, Thalassomonas sp., Thalassomonas sp. JAMB-A33, Thalassomonas sp. JAMB A33, Catenovulum agarivorans, Catenovulum agarivorans YM01T [Young 1978, Ohta 2005, Potin 1993, Seok 2012, Shi 2012, Liu 2019]
- A0A1S5VH75; Thalassomonas sp. LD5 [Zhang 2018]
- agaA (Q9LAP7); Alteromonas agarilytica, Alteromonas agarilytica GJ1B [Fu 2010]
- agaA (Q9LAP7) (alpha-agarase precursor); Alteromonas agarilytica [Flament 2007]
- agaA33 (A1IGV8); Thalassotalea agarivorans, Thalassotalea agarivorans JAMB-A33 [Hatada 2006, Fu 2010]

Natural substrates and products:
- agar + H2O -> ?; Thalassomonas sp., Thalassomonas sp. JAMB A33 [Seok 2012]
- agarose + H2O -> agarotetraose + ?; Alteromonas agarilytica, Thalassotalea agarivorans, Thalassotalea agarivorans JAMB-A33 [Flament 2007, Hatada 2006]

Substrates and products:
- no substrate: kappa-, or lambda-carrageenans, p-nitrophenyl-galactopyranosides; Thalassomonas sp., Thalassomonas sp. JAMB-A33 [Ohta 2005]
- no substrate: neoagarobiose, neoagarotetraose; Alteromonas agarilytica, Alteromonas agarilytica GJ1B [Young 1978]
- agar + H2O -> agarotetraose; Thalassomonas sp. LD5 [Zhang 2018]
- agarohexaose + H2O -> ?; Thalassomonas sp. [Ohta 2005]
- agarohexaose + H2O -> agarobiose + agarotetraose; Catenovulum agarivorans [Liu 2019]
- agarohexaose + H2O -> agarotetraose + agarobiose; Thalassomonas sp., Thalassomonas sp. JAMB-A33 [Ohta 2005]
- agaropentaose + H2O -> agarobiose + agarotriose; Catenovulum agarivorans [Liu 2019]
- agarose + H2O -> agarobiose + agarotetraose + agarohexaose (agarotetraose is the dominant product. No actiovity with: agarobiose, agarotriose and agarotetraose); Catenovulum agarivorans [Liu 2019]
- agarose + H2O -> agarotetraose + ?; Thalassomonas sp., Thalassomonas sp. JAMB-A33, Alteromonas agarilytica, Alteromonas agarilytica GJ1B [Ohta 2005, Potin 1993]
- agarose + H2O -> agarotetraose + ? (hydrolysis of alpha-1,3 linkages, recombinant protein; product: main product agarotetratose corresponds to 79% of total products, concomitant production of agarohexaose (7%), agarobiose (9%), and further agaro-oligosaccharides with different degrees of polymerization (5%) determined, recombinant protein and native protein); Thalassotalea agarivorans, Thalassotalea agarivorans JAMB-A33 [Hatada 2006]
- agarose + H2O -> agarotetraose + ? (product: agarotetraose is the main product); Alteromonas agarilytica, Alteromonas agarilytica GJ1B [Fu 2010]
- agarose + H2O -> agarotetraose + agarobiose + agarohexaose (product: agarotetraose is the main product); Thalassotalea agarivorans, Thalassotalea agarivorans JAMB-A33 [Fu 2010]
- agarose + H2O -> agarotetraose + agarohexaose; Alteromonas agarilytica, Alteromonas agarilytica GJ1B [Young 1978]
- agarotetraose + H2O -> neoagarotriose; Thalassomonas sp. LD5 [Zhang 2018]
- neoagarohexaose + H2O -> ?; Thalassomonas sp. [Ohta 2005]
- neoagarohexaose + H2O -> agarotetraose; Thalassomonas sp., Thalassomonas sp. JAMB-A33 [Ohta 2005]
- porphyran + H2O -> ?; Thalassomonas sp., Thalassomonas sp. JAMB-A33 [Ohta 2005]
- porphyran + H2O -> ? (at 95% of the rate with agarose); Thalassomonas sp. [Ohta 2005]

Metals and ions:
- Ca2+ (10 mM, activation to 116.7% of control); Catenovulum agarivorans [Liu 2019]
- Ca2+ (required); Alteromonas agarilytica [Potin 1993]
- Ca2+ (required, about 15% residual activity in absence of Ca2+); Thalassomonas sp. [Ohta 2005]
- Ca2+ (stabilizes enzyme); Thalassomonas sp. [Ohta 2005]
- Ca2+ (the enzyme is strongly dependent on the presence of Ca2+ ions (170% activity at 10 mM)); Thalassomonas sp. LD5 [Zhang 2018]
- Li+ (105% activity at 2 mM); Thalassomonas sp. LD5 [Zhang 2018]
- Na+ (107% activity at 2 mM); Thalassomonas sp. LD5 [Zhang 2018]

Activators (+):
- Ca2+; Alteromonas agarilytica [Young 1978]

Inhibitors (-):
- Al3+ (3% residual activity at 2 mM); Thalassomonas sp. LD5 [Zhang 2018]
- Ba2+ (10 mM, inhibition to 96.5% of control); Catenovulum agarivorans [Liu 2019]
- Ba2+ (90% residual activity at 2 mM); Thalassomonas sp. LD5 [Zhang 2018]
- Co2+ (10 mM, inhibition to 28.9% of control); Catenovulum agarivorans [Liu 2019]
- Cu2+ (10 mM, inhibition to 3.3% of control); Catenovulum agarivorans [Liu 2019]
- Cu2+ (5% residual activity at 2 mM); Thalassomonas sp. LD5 [Zhang 2018]
- EDTA (1% residual activity at 2 mM); Thalassomonas sp. LD5 [Zhang 2018]
- Fe2+ (18% residual activity at 2 mM); Thalassomonas sp. LD5 [Zhang 2018]
- Fe3+ (10 mM, inhibition to 1.2% of control); Catenovulum agarivorans [Liu 2019]
- Fe3+ (complete inhibition at 2 mM); Thalassomonas sp. LD5 [Zhang 2018]
- K+ (10 mM, inhibition to 58.4% of control); Catenovulum agarivorans [Liu 2019]
- Mg2+ (10 mM, inhibition to 46.0% of control); Catenovulum agarivorans [Liu 2019]
- Mg2+ (70% residual activity at 2 mM); Thalassomonas sp. LD5 [Zhang 2018]
- Mn2+ (10 mM, inhibition to 97.8% of control); Catenovulum agarivorans [Liu 2019]
- Mn2+ (complete inhibition at 2 mM); Thalassomonas sp. LD5 [Zhang 2018]
- Na+ (10 mM, inhibition to 58.1% of control); Catenovulum agarivorans [Liu 2019]
- Na2EDTA (10 mM, complete inhibition); Catenovulum agarivorans [Liu 2019]
- NH4+ (84% residual activity at 2 mM); Thalassomonas sp. LD5 [Zhang 2018]
- Ni2+ (10 mM, complete inhibition); Catenovulum agarivorans [Liu 2019]
- Ni2+ (28% residual activity at 2 mM); Thalassomonas sp. LD5 [Zhang 2018]
- SDS (10 mM, inhibition to 11.2% of control); Catenovulum agarivorans [Liu 2019]
- SDS (39% residual activity at 2 mM); Thalassomonas sp. LD5 [Zhang 2018]
- Zn2+ (10 mM, complete inhibition); Catenovulum agarivorans [Liu 2019]
- Zn2+ (10% residual activity at 2 mM); Thalassomonas sp. LD5 [Zhang 2018]

KM:
- for agarose (KM: 0.135 mg/ml, pH 7.0, 37°C); Catenovulum agarivorans [Liu 2019]

kcat:
- 2.4 s-1 for agarose (pH 7.0, 37°C); Catenovulum agarivorans [Liu 2019]

kcat/KM:
- for agarose (kcat/Km: 17.78 ml/mg*s, pH 7.0, 37°C); Catenovulum agarivorans [Liu 2019]

Specific activity:
- 0.1 U/mL alpha-agarase used for enzymatic cleavage of alpha-1,3 linkages in porphyran at a concentration of 2.0% in 50 mM Tris/HCl buffer for 3 h, specific activity of 44.7 U/mg comparable between recombinant protein and native enzyme purified from Thalassomonas sp.; Thalassotalea agarivorans [Hatada 2006]
- degradation of agarose observed after cultivation of transformed Escherichia coli cells harbouring the agaA gene of Alteromonas agarilytica on Zd agar broth at 22°C; Alteromonas agarilytica [Flament 2007]
- 40.7 µmol/min/mg; Thalassomonas sp. [Ohta 2005]
- 40.7 µmol/min/mg (pH 8.5, 45°C); Thalassomonas sp. [Ohta 2005]
- 6423 µmol/min/mg (pH 7.2, 42°C); Alteromonas agarilytica [Young 1978]

Localisation:
- extracellular; Alteromonas agarilytica [Fu 2010]
- extracellular (using Bacillus subtilis as the host); Thalassomonas sp. [Ohta 2005]
- intracellular; Thalassotalea agarivorans [Fu 2010]

Source tissue:
- isolated from the sediment of Noma point, Japan, at a depth of 230m; Thalassomonas sp. [Ohta 2005]
- culture supernatant; Alteromonas agarilytica [Potin 1993, Flament 2007]

Subunits:
- includes the peptides A and B, signal peptide of 26 residues, cleaved between A26 and E27; Alteromonas agarilytica [Flament 2007]
- x * 75000, SDS-PAGE; Thalassomonas sp. [Seok 2012]
- dimer (2 * 180000, SDS-PAGE); Alteromonas agarilytica [Potin 1993]
- homodimer (2 * 154000, calculated from amino acid sequence); Thalassomonas sp. LD5 [Zhang 2018]
- homodimer (2 * 180000, SDS-PAGE); Alteromonas agarilytica, Thalassomonas sp. LD5 [Fu 2010, Zhang 2018]
- monomer (1 * 85000, SDS-PAGE); Thalassomonas sp. [Ohta 2005]

Molecular weight:
- 154000 Da (deduced from amino acid sequence of pre-protein of 1429 residues); Alteromonas agarilytica [Flament 2007]
- 180000 Da (2 * 180000, SDS-PAGE); Alteromonas agarilytica [Potin 1993, Fu 2010]
- 200000 Da (SDS-PAGE); Catenovulum agarivorans [Liu 2019]
- 360000 Da (gel filtration); Alteromonas agarilytica, Thalassomonas sp. LD5 [Potin 1993, Fu 2010, Zhang 2018]
- 75000 Da (x * 75000, SDS-PAGE); Thalassomonas sp. [Seok 2012]
- 85000 Da (SDS-PAGE and gel filtration); Thalassomonas sp. [Ohta 2005]
- 85000 Da (gel filtration); Thalassomonas sp. [Ohta 2005]
- 85000 Da (native enzyme); Thalassotalea agarivorans [Fu 2010]
- 86780 Da (deduced from amino acid sequence); Thalassotalea agarivorans [Hatada 2006]
- 87000 Da (recombinant enzyme); Thalassotalea agarivorans [Fu 2010]

pH optimum:
- 7; Catenovulum agarivorans [Liu 2019]
- 7.2; Alteromonas agarilytica [Young 1978, Fu 2010]
- 7.2 (Mops or Tris buffer); Alteromonas agarilytica [Potin 1993]
- 7.4 (porphyran cleavage assay at); Thalassotalea agarivorans [Hatada 2006]
- 8.5; Thalassomonas sp., Thalassotalea agarivorans, Thalassomonas sp. LD5 [Ohta 2005, Fu 2010, Zhang 2018]
- 8.5 (25°C, 30 min, different buffers); Thalassomonas sp. [Ohta 2005]
- 8.5 (recombinant protein); Thalassotalea agarivorans [Hatada 2006]

pH range:
- 3-5 (the activity is less than 10% of that at pH 7.0); Catenovulum agarivorans [Liu 2019]
- 4.5-9.5; Thalassomonas sp. [Ohta 2005]
- 4.5-9.5 (recombinant protein); Thalassotalea agarivorans [Hatada 2006]
- 6-11; Thalassomonas sp. [Ohta 2005]
- 6-9; Alteromonas agarilytica [Potin 1993]
- 7-10 (more than 80% of the highest enzyme activity is retained at pH 7.0-10.0); Catenovulum agarivorans [Liu 2019]

Temperature optimum:
- 22 °C (cultivation of Eschericha coli cells harbouring the agaA gene, agarose lysis observed after one week on Zd agar broth); Alteromonas agarilytica [Flament 2007]
- 35 °C; Thalassomonas sp. LD5 [Zhang 2018]
- 37 °C; Catenovulum agarivorans [Liu 2019]
- 40 °C (porphyran cleavage assay at); Thalassotalea agarivorans [Hatada 2006]
- 45 °C; Thalassomonas sp., Thalassotalea agarivorans [Ohta 2005, Fu 2010]
- 45 °C (50 mM N-tris(hydroxymethyl)methyl-3-aminopropanesulfonic acid-NaOH buffer, pH 8.5, containing 5 mM CaCl2); Thalassomonas sp. [Ohta 2005]
- 45 °C (in 50 mM TAPS containing 1 mM CaCl2, recombinant protein); Thalassotalea agarivorans [Hatada 2006]

Temperature range:
- 30-45 °C (more than 50% of the enzyme activity is lost below 30°C and above 45°C); Thalassomonas sp. LD5 [Zhang 2018]
- 30-50 °C (more than 80% of the highest enzyme activity is maintained at 30-50°C, and the activity at 20°C is 12.3% of that at 37°C); Catenovulum agarivorans [Liu 2019]

pI:
- 5.3 (isoelectric focusing); Alteromonas agarilytica [Potin 1993]

pH stability:
- 6-11; Thalassomonas sp. [Ohta 2005]
- 6-11 (native enzyme); Thalassotalea agarivorans [Fu 2010]
- 6.5 (prolonged treatment below, inactivation); Alteromonas agarilytica [Potin 1993]
- 6.5 (stable at pH values greater 6.5); Alteromonas agarilytica [Fu 2010]
- 6.5-10.5 (recombinant enzyme); Thalassotalea agarivorans [Fu 2010]
- 6.5-10.5 (recombinant protein, more than 75% of original activity retained); Thalassotalea agarivorans [Hatada 2006]

Thermal stability:
- 10-40 °C (the enzyme retains 100% or 60% activity after being incubated at 10-20°C or 30°C for 1 h, respectively. The enzyme loses nearly 95% activity after being incubated at 40°C for 1 h); Thalassomonas sp. LD5 [Zhang 2018]
- 20-30 °C (1 h, stable); Catenovulum agarivorans [Liu 2019]
- 37 °C (1 h, complete loss of activity at temperature higher than 37°C); Catenovulum agarivorans [Liu 2019]
- 40 °C (stable for at least 30 min); Thalassomonas sp. [Ohta 2005]
- 40 °C (stable up to 40°C); Thalassotalea agarivorans [Fu 2010]
- 45 °C (inactivation above); Alteromonas agarilytica [Potin 1993]
- 45 °C (stable up to 45°C); Alteromonas agarilytica [Fu 2010]

Stability:
- Ca2+ stabilizes enzyme; Thalassomonas sp. [Ohta 2005]

Storage:
- 4°C, 28 d, more than 70% of initial activity is retained; Catenovulum agarivorans [Liu 2019]

Cloning:
- agaA gene isolated from a genomic library of Alteromonas agarilytica, alpha-agarase precursor of 1429 amino acid residues, expressed in Escherichia coli, novel catalytic domain defines a new GH family; Alteromonas agarilytica [Flament 2007]
- expressed in Bacillus subtilis; Thalassotalea agarivorans [Fu 2010]
- expressed in Escherichia coli AD494(DE3) cells; Thalassomonas sp. LD5 [Zhang 2018]
- expressed in Escherichia coli HB101, open reading frame of 1463 amino acid residues of the agaA33 gene determined, for extracellular production of recombinant alpha-agarase AgaA33 the Bacillus subtilis strain ISW1214 serves as host and plasmid pEXBS as expression vector; Thalassotalea agarivorans [Hatada 2006]
- expressed in Saccharomyces cerevisiae strains SEY2102 and FY833 and in Pichia pastoris strain GS115; Thalassomonas sp. [Seok 2012]
- expression in Escherichia coli BL21(DE3); Catenovulum agarivorans [Liu 2019]

Purification:
- gel filtration; Thalassotalea agarivorans [Hatada 2006]
- hydroxyapatite chromatography and gel filtration; Thalassotalea agarivorans [Fu 2010]
- isolated from the sediment of Noma point, Japan, at a depth of 230m, purified by DEAE-Toyopearl 650M column, ultracentrifugation and gel filtration; Thalassomonas sp. [Ohta 2005]
- Ni-Sepharose column chromatography and Superdex S200 gel filtration; Thalassomonas sp. LD5 [Zhang 2018]

Application:
- synthesis (the enzyme (CaLJ96) has potential for the manufacture of bioactive agarooligosaccharides); Catenovulum agarivorans [Liu 2019]

Names used:
- AgaA; Thalassomonas sp. [Seok 2012]
- AgaA33; Thalassotalea agarivorans [Fu 2010]
- AgaD; Thalassomonas sp. LD5 [Zhang 2018]
- agaraseA33; Thalassomonas sp. [Ohta 2005]
- alpha-agarase; Alteromonas agarilytica, Thalassotalea agarivorans [Flament 2007, Hatada 2006]
- CaLJ96; Catenovulum agarivorans [Liu 2019]

References:
[Young 1978] Young, K.S.; Bhattacharjee, S.S.; Yaphe, W. Enzymic cleavage of the alpha-linkages in agarose, to yield agaro-oligosaccharides (1978), Carbohydr. Res., 66, 207-212.
[Ohta 2005] Ohta, Y.; Hatada, Y.; Miyazaki, M.; Nogi, Y.; Ito, S.; Horikoshi, K. Purification and characterization of a novel alpha-agarase from a Thalassomonas sp. (2005), Curr. Microbiol., 50, 212-216.
[Potin 1993] Potin, P.; Richard, C.; Rochas, C.; Kloareg, B. Purification and characterization of the alpha-agarase from Alteromonas agarlyticus (Cataldi) comb. nov., strain GJ1B (1993), Eur. J. Biochem., 214, 599-607.
[Flament 2007] Flament, D.; Barbeyron, T.; Jam, M.; Potin, P.; Czjzek, M.; Kloareg, B.; Michel, G. Alpha-agarases define a new family of glycoside hydrolases, distinct from beta-agarase families (2007), Appl. Environ. Microbiol., 73, 4691-4694.
[Hatada 2006] Hatada, Y.; Ohta, Y.; Horikoshi, K. Hyperproduction and application of alpha-agarase to enzymatic enhancement of antioxidant activity of porphyran (2006), J. Agric. Food Chem., 54, 9895-9900.
[Fu 2010] Fu, X.T.; Kim, S.M. Agarase: review of major sources, categories, purification method, enzyme characteristics and applications (2010), Mar. drugs, 8, 200-218.
[Seok 2012] Seok, J.H.; Kim, H.S.; Hatada, Y.; Nam, S.W.; Kim, Y.H. Construction of an expression system for the secretory production of recombinant alpha-agarase in yeast (2012), Biotechnol. Lett., 34, 1041-1049.
[Shi 2012] Shi, X.; Yu, M.; Yan, S.; Dong, S.; Zhang, X.H. Genome sequence of the thermostable-agarase-producing marine bacterium Catenovulum agarivorans YM01T, which reveals the presence of a series of agarase-encoding genes (2012), J. Bacteriol., 194, 5484.
[Zhang 2018] Zhang, W.; Xu, J.; Liu, D.; Liu, H.; Lu, X.; Yu, W. Characterization of an alpha-agarase from Thalassomonas sp. LD5 and its hydrolysate (2018), Appl. Microbiol. Biotechnol., 102, 2203-2212 .
[Liu 2019] Liu, J.; Liu, Z.; Jiang, C.; Mao, X. Biochemical characterization and substrate degradation mode of a novel beta-agarase from Catenovulum agarivorans (2019), J. Agric. Food Chem., 67, 10373-10379.